Organism: Mus musculus

Ligands in cell-cell communication lists:
1. Slc17a6+Gls: listed by CellChatDB v2; Glutamate signalling; non-protein signaling; PMID 24155668, 31776169, 32594024
2. Slc17a6+Gls2: listed by CellChatDB v2; Glutamate signalling; non-protein signaling; PMID 24155668, 31776169, 32594024
3. Slc17a7+Gls: listed by CellChatDB v2; Glutamate signalling; non-protein signaling; PMID 24155668, 31776169, 32594024
4. Slc17a7+Gls2: listed by CellChatDB v2; Glutamate signalling; non-protein signaling; PMID 24155668, 31776169, 32594024
5. Slc17a8+Gls: listed by CellChatDB v2; Glutamate signalling; non-protein signaling; PMID 24155668, 31776169, 32594024
6. Slc17a8+Gls2: listed by CellChatDB v2; Glutamate signalling; non-protein signaling; PMID 24155668, 31776169, 32594024
7. Slc1a1+Gls: listed by CellChatDB v2; Glutamate signalling; non-protein signaling; PMID 24155668, 31776169, 32594024
8. Slc1a1+Gls2: listed by CellChatDB v2; Glutamate signalling; non-protein signaling; PMID 24155668, 31776169, 32594024
9. Slc1a2+Gls: listed by CellChatDB v2; Glutamate signalling; non-protein signaling; PMID 24155668, 31776169, 32594024
10. Slc1a2+Gls2: listed by CellChatDB v2; Glutamate signalling; non-protein signaling; PMID 24155668, 31776169, 32594024
11. Slc1a3+Gls: listed by CellChatDB v2; Glutamate signalling; non-protein signaling; PMID 24155668, 31776169, 32594024
12. Slc1a3+Gls2: listed by CellChatDB v2; Glutamate signalling; non-protein signaling; PMID 24155668, 31776169, 32594024
13. Slc1a6+Gls: listed by CellChatDB v2; Glutamate signalling; non-protein signaling; PMID 24155668, 31776169, 32594024
14. Slc1a6+Gls2: listed by CellChatDB v2; Glutamate signalling; non-protein signaling; PMID 24155668, 31776169, 32594024
15. Slc1a7+Gls: listed by CellChatDB v2; Glutamate signalling; non-protein signaling; PMID 24155668, 31776169, 32594024
16. Slc1a7+Gls2: listed by CellChatDB v2; Glutamate signalling; non-protein signaling; PMID 24155668, 31776169, 32594024

Receptor: Grik1+Grik4